2,3-diaminonaphthalene
organism not stated, Comparative Toxicogenomics Database, MeSH C026373

Interactions in context:
- SOD1 protein affects the reaction [linsidomine results in increased nitrosation of 2,3-diaminonaphthalene] (PMID 12135611)
- Glutathione affects the reaction [SOD2 protein affects the reaction [linsidomine results in increased nitrosation of 2,3-diaminonaphthalene]] (PMID 12135611)
- SOD2 protein affects the reaction [linsidomine results in increased nitrosation of 2,3-diaminonaphthalene] (PMID 12135611)
